Text mining of the figure suggests these Homo sapiens genes: 108348016, NPR1, MVD, BIN2, FDPS, BAS

Caption: Expression changes of key enzyme genes for flavonoid synthesis pathway in different light treatments. All arrows indicate direction of biosynthesis pathway. Solid, dotted and T arrows refer to direct generation, indirect generation, and inhibition respectively. (A) Flavonoid biosynthesis pathway in G. uralensis. (B) Terpenoid biosynthesis pathway in G. uralensis. (C) Plant hormone signal transduction pathway in G. uralensis
Paper: Transcriptome and Metabolomics Analysis Reveal the Effects of Red and Blue Light on the Physiology and Primary Medicinal Components (Liquiritin and Glycyrrhizic Acid) of Glycyrrhiza uralensis Seedlings. Yuan Jiang, et al. Int J Mol Sci. 2025 May;26(10). PMC12110894, F7
Pathway figure: Expression changes of key enzyme genes for flavonoid synthesis pathway in different light treatments
